DYRK1A phosphorylates CDKL5 to promote its nuclear export and cytoplasmic kinase activity. (Human)
GO-CAM causal activity model. Organism: Homo sapiens.
Created with GO AI HUB.
Rebuilt on noctua-dev on 2026-09-29 from the merged go-cam-drop-box file gomodel:gcdb-056b6868-99d6-4e80-b88a-cd3b5666929e (legacy YAML-only submission, see go-cam-drop-box#29); content verified identical.

Activities:
1. protein serine/threonine kinase activity, enabled by DYRK1A [sequence similarity: GO_REF:0000024]
   input: CDKL5 [GO_REF:0000024]
   occurs in: nucleus [GO_REF:0000024]
   part of: positive regulation of protein export from nucleus [GO_REF:0000024]
   directly positively regulates (+) step 2 (CDKL5 protein serine/threonine kinase activity) [sequence similarity: GO_REF:0000024]

2. protein serine/threonine kinase activity, enabled by CDKL5 [sequence similarity: GO_REF:0000024]
   occurs in: cytoplasm [GO_REF:0000024]
   part of: regulation of microtubule cytoskeleton organization [GO_REF:0000024]

Gene products: CDKL5, DYRK1A